Organism: Macrococcoides caseolyticum (strain JCSC5402) (Macrococcus caseolyticus)

Sub-pathway: heme O from protoheme
Step 1 of 1: Protoheme IX farnesyltransferase, gene ctaB (MCCL_0731), UniProt B9EB27, EC 2.5.1.141
  heme b + (2E,6E)-farnesyl diphosphate + H2O = Fe(II)-heme o + diphosphate [RHEA:28070]
  Location: Cell membrane; Multi-pass membrane protein
  Function: Converts heme B (protoheme IX) to heme O by substitution of the vinyl group on carbon 2 of heme B porphyrin ring with a hydroxyethyl farnesyl side group.
  Evidence for the pathway: by sequence model

Pathway: heme O biosynthesis (porphyrin-containing compound metabolism) in Macrococcoides caseolyticum (strain JCSC5402) (Macrococcus caseolyticus).
